Organism: Homo sapiens
Source: DEPOD

Protein substrates and sites (4):
- ARHGAP35 (Rho GTPase activating protein 35): Tyr-1105 EEENIySVPHD (in vitro and in vivo); PMID 16513268, 15588986
- ALK (ALK receptor tyrosine kinase): (in vitro); PMID 17681947
- NTRK1 (neurotrophic receptor tyrosine kinase 1): (in vitro and in vivo); PMID 18477627
- ADD2 (adducin 2): Tyr-568 QELEEyKKEVE (in vivo); PMID 16105548

Phosphatase: PTPRZ1 (protein tyrosine phosphatase receptor type Z1)
